ADIRF-AS1 (Homo sapiens): relations recorded in Comparative Toxicogenomics Database
Pathway Commons computed the links between genes from records about chemicals. Many just mean that two genes share a chemical or a treatment in the cited papers.

ADIRF-AS1 controls expression of MMRN2 [PMID 33656867].
ADIRF-AS1 is affected by nickel atom [PMID 24768652, 25583101]; ozone [PMID 33656867].